dolichyl-diphosphooligosacchar biosynthesis

Organism: Mus musculus
Source: MouseCyc (gene list; steps from MetaCyc)

Identifier: MANNOSYL-CHITO-DOLICHOL-BIOSYN

Genes (10): Dpagt1, Gnptab, Alg13, Alg1, Pigm, Alg12, Alg3, Alg6, Dpm1, Alg5
